A drug

[Properties]
  Formula: C20H15F5N6
  Exact mass: 434.1278
  Mol weight: 434.36

[Efficacy]
  Antineoplastic, Tropomyosin receptor kinase inhibitor

[Targets]
  NTRK

[Pathways of the targets]
  Neurotrophin signaling pathway (hsa04722)
  Pathways in cancer (hsa05200)

Name of this drug: Paltimatrectinib (USAN/INN)
KEGG drug D12646

[Classification]
  Target-based classification of drugs > Protein kinases > Receptor tyrosine kinases (RTK) > TRK family > NTRK

[Cross-references]
  PubChem: 497621059
